Metabolic networks of the Nicotiana genus in the spotlight: content, progress and outlook
Metabolic networks of the Nicotiana genus in the spotlight: content, progress and outlook. Hartmut Foerster, et al. Brief Bioinform. 2021 May;22(3):bbaa136. PMC8138835, F4a

Curation progress made between 2016 (A) and 2019 (B) on the cholesterol biosynthetic pathway in solanaceous plant species.

Candidate Homo sapiens genes, from OCR of the figure and alias matching: SI
